SMAD4 (SMAD family member 4)
Homo sapiens, OmniPath curated transcription factor targets

Targets, with the resources that list them (27):
- AHR (aryl hydrocarbon receptor): CollecTRI, DoRothEA, TFactS, TRRUST; PMID 11259615
- APOC3 (apolipoprotein C3): CollecTRI, DoRothEA, ExTRI, GEREDB, NTNU.Curated, TFactS, TRRUST; PMID 10995777, 11229886, 16771709
- BAMBI (BMP and activin membrane bound inhibitor): CollecTRI, DoRothEA, ExTRI, NTNU.Curated, ReMap, TFactS, TRRUST; PMID 15240101
- BCL2 (BCL2 apoptosis regulator): ARACNe-GTEx, CollecTRI, DoRothEA, ExTRI, NTNU.Curated, TRRUST; PMID 24739390
- BGLAP (bone gamma-carboxyglutamate protein): CollecTRI, DoRothEA, DoRothEA-A, HTRI, HTRIdb, TFactS, TRRUST; PMID 11278818
- BTRC (beta-transducin repeat containing E3 ubiquitin protein ligase): CollecTRI, DoRothEA, RegNetwork, TRED, TRRUST; PMID 14988407
- CDKN1A (cyclin dependent kinase inhibitor 1A): CollecTRI, DoRothEA, ExTRI, GEREDB, IntAct, KEGG, NTNU.Curated, RegNetwork, TFactS, TRED, TRRUST; PMID 10415848, 10878024, 10962574, 11786386, 12429655, 24052079, 9307274, 9618481 and 1 more
- CDKN2B (cyclin dependent kinase inhibitor 2B): CollecTRI, DoRothEA, ExTRI, IntAct, KEGG, NTNU.Curated, RegNetwork, TRED, TRRUST; PMID 12429655, 19419955, 22710759
- COL7A1 (collagen type VII alpha 1 chain): CollecTRI, DoRothEA, RegNetwork, TFactS, TRED, TRRUST; PMID 9582342, 9843964
- DACH1 (dachshund family transcription factor 1): CollecTRI, DoRothEA, RegNetwork, TRED, TRRUST; PMID 14525983
- EPO (erythropoietin): CollecTRI, DoRothEA, NTNU.Curated, RegNetwork, TFactS, TRED, TRRUST; PMID 14741200
- FBXO32 (F-box protein 32): CollecTRI, DoRothEA, TRRUST; PMID 20065949
- FSTL3 (follistatin like 3): CollecTRI, DoRothEA, ExTRI, NTNU.Curated, RegNetwork, TRED, TRRUST; PMID 11571638
- GLI1 (GLI family zinc finger 1): CollecTRI, DoRothEA, TRRUST; PMID 24739390
- HAMP (hepcidin antimicrobial peptide): CollecTRI, ExTRI, GEREDB, KEGG-MEDICUS, NTNU.Curated; PMID 16330325, 17187402
- HP (haptoglobin): CollecTRI, DoRothEA, TRRUST; PMID 11331273
- JUN (Jun proto-oncogene, AP-1 transcription factor subunit): CollecTRI, DoRothEA, ExTRI, NTNU.Curated, RegNetwork, TFactS, TRED, TRRUST; PMID 10022869, 12374795
- MYC (MYC proto-oncogene, bHLH transcription factor): CollecTRI, DoRothEA, DoRothEA-A, ExTRI, FANTOM4, KEGG, NTNU.Curated, SIGNOR, TRRUST; PMID 11689553, 17132729
- POR (cytochrome p450 oxidoreductase): CollecTRI, DoRothEA, DoRothEA-A, ExTRI, HTRI, HTRIdb, NTNU.Curated, TRRUST; PMID 21393444
- RUNX1T1 (RUNX1 partner transcriptional co-repressor 1): CollecTRI, DoRothEA, ExTRI, NTNU.Curated, ReMap, TRRUST; PMID 21540640
- SERPINE1 (serpin family E member 1): CollecTRI, DoRothEA, ExTRI, GEREDB, KEGG, NTNU.Curated, RegNetwork, TRED, TRRUST; PMID 10092624, 10636910, 12551947, 19752858, 9606191, 9765209, 9792626
- SKIL (SKI like proto-oncogene): CollecTRI, DoRothEA, ExTRI, NTNU.Curated, ReMap, TRRUST; PMID 22674574
- SMAD7 (SMAD family member 7): CollecTRI, DoRothEA, DoRothEA-A, ExTRI, FANTOM4, HTRI, HTRIdb, IntAct, KEGG, NTNU.Curated, ReMap, TFactS, TRRUST; PMID 10559222, 10753944, 10823886, 10839991, 10843994, 10887185, 15128733, 15183844 and 2 more
- TGFB1 (transforming growth factor beta 1): CollecTRI, DoRothEA, ExTRI, NTNU.Curated, RegNetwork, TRED, TRRUST; PMID 10843986, 10964912, 15647271, 21968601
- TNC (tenascin C): CollecTRI, DoRothEA, ExTRI, GEREDB, NTNU.Curated, RegNetwork, TFactS, TRED, TRRUST; PMID 15001984
- UCP2 (uncoupling protein 2): CollecTRI, DoRothEA, TRRUST; PMID 21935467
- ZFP36 (ZFP36 zinc finger CCCH-type): CollecTRI, DoRothEA, RegNetwork, TFactS, TRED, TRRUST; PMID 12754205
